(3R)-hydroxy-(18Z,21Z,24Z,27Z,30Z,33Z)-hexatriacontahexaenoyl-CoA (cpd40758) in ModelSEED biochemistry

formula C57H90N7O18P3S, charge -4; SMILES CC/C=C\C/C=C\C/C=C\C/C=C\C/C=C\C/C=C\CCCCCCCCCCCCCC[C@@H](O)CC(=O)SCCNC(=O)CCNC(=O)[C@H](O)C(C)(C)COP(=O)([O-])OP(=O)([O-])OC[C@H]1O[C@@H](n2cnc3c(N)ncnc32)[C@H](O)[C@@H]1OP(=O)([O-])[O-]; InChIKey XWQWNHYCZCOINL-XGXBGGTPSA-J

Synonyms: (3R,18Z,21Z,24Z,27Z,30Z,33Z)-3-hydroxyhexatriacontahexaenoyl-coenzyme A(4-); (R)-3-OH-C36:6(omega-3)-CoA(4-); (R)-3-hydroxy-(18Z,21Z,24Z,27Z,30Z,33Z)-hexatriacontahexaenoyl-CoA(4-); (R)-3-hydroxy-(18Z,21Z,24Z,27Z,30Z,33Z)-hexatriacontahexaenoyl-coenzyme A(4-); 3'-phosphonatoadenosine 5'-{3-[(3R)-3-hydroxy-4-({3-[(2-{[(3R,18Z,21Z,24Z,27Z,30Z,33Z)-3-hydroxyhexatriaconta-18,21,24,27,30,33-hexaenoyl]sulfanyl}ethyl)amino]-3-oxopropyl}amino)-2,2-dimethyl-4-oxobutyl] diphosphate}; D-3-hydroxy-(18Z,21Z,24Z,27Z,30Z,33Z)-hexatriacontahexaenoyl-CoA(4-)

ChEBI 76513

Formed in:
- NADPH + H+ + 3-oxo-(18Z,21Z,24Z,27Z,30Z,33Z)-hexatriacontahexaenoyl-CoA <=> NADP + (3R)-hydroxy-(18Z,21Z,24Z,27Z,30Z,33Z)-hexatriacontahexaenoyl-CoA (rxn51029)
Consumed in:
- (3R)-hydroxy-(18Z,21Z,24Z,27Z,30Z,33Z)-hexatriacontahexaenoyl-CoA <=> H2O + (2E,18Z,21Z,24Z,27Z,30Z,33Z)-hexatriacontaheptaenoyl-CoA (rxn51030)